EPM2AIP1: pathway-derived functional interactions
Reactome functional interaction network. Organism: Homo sapiens.

- EPM2AIP1 is acted on by [expression control] FOS.